3 reactions in ModelSEED biochemistry, ordered through shared intermediates.

1. S-Adenosyl-L-methionine:L-methionine S-methyltransferase (rxn00451): S-Adenosyl-L-methionine + L-Methionine <=> S-Adenosyl-homocysteine + S-Methyl-L-methionine. EC 2.1.1.12; dG'0 0.0 +/- 0.7 kcal/mol (eQuilibrator)
2. RXN-9759.c (rxn25821): H+ + S-Methyl-L-methionine + 2-Oxo-carboxylates <=> CO2 + Amino-Acids-20 + 3-dimethylsulfoniopropionaldehyde
3. RXN-9758.c (rxn25819): H2O + NAD + 3-dimethylsulfoniopropionaldehyde => NADH + 2 H+ + DMSP. EC 1.2.1.3; dG'0 -8.2 +/- 0.4 kcal/mol (eQuilibrator)

Name of this MetaCyc pathway: dimethylsulfoniopropanoate biosynthesis I (Wollastonia)
Classes: Dimethylsulfoniopropanoate Biosynthesis; Organic Solute Biosynthesis; Metabolic Regulator Biosynthesis